# ArgR regulon

Organism: Bacillus clausii KSM-K16
Source: RegPrecise 3
Regulator type: Transcription factor
Regulation mode: repressor (activator)
Size: 9 genes in 2 operons
Method: comparative genomics reconstruction; positions are relative to the first gene's start codon

Regulated operons:
Operon argC-argJ-argB-argD-carA-carB-argF
  Sites: ATTTATTTTTATTCAA at -73 (score 4.8); ATGAATTTTTATAACT at -53 (score 4.4); TAGAATAAATATAAAT at -33 (score 4.5)
  argC (ABC2558): N-acetyl-gamma-glutamyl-phosphate reductase (EC 1.2.1.38)
  argJ (ABC2557): Glutamate N-acetyltransferase (EC 2.3.1.35) / N-acetylglutamate synthase (EC 2.3.1.1)
  argB (ABC2556): Acetylglutamate kinase (EC 2.7.2.8)
  argD (ABC2555): Acetylornithine aminotransferase (EC 2.6.1.11)
  carA (ABC2554): Carbamoyl-phosphate synthase small chain (EC 6.3.5.5)
  carB (ABC2553): Carbamoyl-phosphate synthase large chain (EC 6.3.5.5)
  argF (ABC2552): Ornithine carbamoyltransferase (EC 2.1.3.3)
Operon argG-argH
  Sites: AGTTATGTATATTCAT at -127 (score 4.1); ATGTATATTCATTAAT at -123 (score 4.7)
  argG (ABC2737): Argininosuccinate synthase (EC 6.3.4.5)
  argH (ABC2736): Argininosuccinate lyase (EC 4.3.2.1)

Biological process: Arginine biosynthesis; Arginine degradation
Effector: Arginine
Regulator family: ArgR
Regulator locus tag: ABC2460
Regulog: ArgR - Bacillales
